Relations of Homo sapiens SENP3 in Comparative Toxicogenomics Database, through Pathway Commons
This database curates links between chemicals and genes. Its gene-to-gene pairs are inferred by rule, often only because both genes are linked to the same chemical, so the cited papers may not show a direct effect.

SENP3 has its state changed by CCND3; CDK6; OGA.
SENP3 is affected by 4,4'-sulfonyldiphenol [PMID 31601247]; 5-azacytidine [PMID 20823114]; CGP 52608 [PMID 28238834]; Delta(9)-tetrahydrocannabinol [PMID 29691375, 30283037]; FR900359 [PMID 37730182]; Licochalcone B [PMID 33647349]; Resveratrol [PMID 23557933]; acrylamide [PMID 32763439]; aristolochic acid A [PMID 33212167]; bisphenol A [PMID 29275510, 33296240]; bortezomib [PMID 20977926]; caffeine [PMID 35688186]; cobalt dichloride [PMID 19320972, 19376846]; crocidolite asbestos [PMID 29523930]; doxorubicin [PMID 29803840]; enzyme inhibitor [PMID 23301498]; ozone [PMID 35430440]; palbociclib [PMID 22094256]; perfluorohexanesulfonic acid [PMID 25812627, 37995155]; perfluorononanoic acid [PMID 25812627]; perfluorooctane-1-sulfonic acid [PMID 25812627]; perfluorooctanoic acid [PMID 25812627]; quercetin [PMID 35688186]; valproic acid [PMID 19101580, 23527032].
SENP3 is in a complex with RORA.